MNXR161703: Phospholipid: diacylglycerol acyltransferase (14:0/20:5(5Z,8Z,11Z,14Z,17Z)/14:0)

Reaction: 1,2-Diacyl-sn-glycerol(14:0/20:5(5Z,8Z,11Z,14Z,17Z)) + Phosphatidylethanolamine(18:1(9Z)/14:0) = Triacylglycerol (14:0/20:5(5Z,8Z,11Z,14Z,17Z)/14:0) + 1-Oleoylglycerophosphoethanolamine (Delta 9)
Not balanced or not checked.

The same reaction in each source database:
- BiGG PLDAGAT_MYRS_EPA_MYRS_PE_13_c (Phospholipid: diacylglycerol acyltransferase (14:0/20:5(5Z,8Z,11Z,14Z,17Z)/14:0)): 1-Acyl-sn-glycero-3-phosphoethanolamine (n-C18:1) + Triacylglycerol (14:0/20:5(5Z,8Z,11Z,14Z,17Z)/14:0) = 1,2-Diacyl-sn-glycerol(14:0/20:5(5Z,8Z,11Z,14Z,17Z)) + Phosphatidylethanolamine(18:1(9Z)/14:0)
